MNXR194431: reaction in the MetaNetX namespace

Reaction: deamido-NAD(+) (MNXM1103300) [side 1] + NAD(+) (MNXM8) [side 2] = deamido-NAD(+) (MNXM1103300) [side 2] + NAD(+) (MNXM8) [side 1]
Mass and charge balanced. Transport between compartments.
Compounds:
- deamido-NAD(+) (MNXM1103300; chebi:58437), C21H24N6O15P2, charge -2, SMILES NC1=NC=NC2=C1N=CN2[C@@H]1O[C@H](COP(=O)([O-])OP(=O)([O-])OC[C@H]2O[C@@H]([N+]3=CC(C(=O)[O-])=CC=C3)[C@H](O)[C@@H]2O)[C@@H](O)[C@H]1O
- NAD(+) (MNXM8; chebi:57540), C21H26N7O14P2, charge -1, SMILES NC(=O)C1=CC=C[N+]([C@@H]2O[C@H](COP(=O)([O-])OP(=O)([O-])OC[C@H]3O[C@@H](N4C=NC5=C4N=CN=C5N)[C@H](O)[C@@H]3O)[C@@H](O)[C@H]2O)=C1

The same reaction in each source database:
- Rhea 65428: deamido-NAD(+)(in) + NAD(+)(out) = deamido-NAD(+)(out) + NAD(+)(in)
